Kinetic measurements of one enzymatic reaction
Homo sapiens: 1,4-lactonase (EC 3.1.1.25).
  forward direction; rate law Michaelis-Menten; recombinant; pH 8; concentration(Ca2+) 0.001 M, Km(gamma-Caprolactone) 0.001 ± 0.0001 M, kcat 44 ± 1 s^-1, kcat/Km(gamma-Caprolactone) 4.3e+04 ± 6700 M^-1 s^-1
Homo sapiens: 1,4-lactonase (EC 3.1.1.25), PON1 (P27169). Source: The histidine 115-histidine 134 dyad mediates the lactonase activity of mammalian serum paraoxonases (PMID 16407305).
  forward direction; cofactor Ca2+
  values for wildtype, pH 8.0: Km(gamma-Caprolactone) 0.001 M, kcat(gamma-Caprolactone) 44 s^-1, kcat/Km(gamma-Caprolactone) 4.3e+04 M^-1 s^-1
  values for mutant H115Q, pH 8.0: Km(gamma-Caprolactone) 0.0038 M, kcat(gamma-Caprolactone) 2.27 s^-1, kcat/Km(gamma-Caprolactone) 600 M^-1 s^-1
  values for mutant H134Q, pH 8.0: Km(gamma-Caprolactone) 0.00297 M, kcat(gamma-Caprolactone) 25 s^-1, kcat/Km(gamma-Caprolactone) 8400 M^-1 s^-1

Reaction: H2O + gamma-Caprolactone <-> 4-Hydroxyhexanoic acid (SABIO-RK)
MetaNetX Reaction: MNXR131174